N-acetyl-alpha-neuraminyl-(2->8)-N-acetyl-alpha-neuraminyl-(2->3)-beta-D-galactosyl group (Homo sapiens): relations recorded in HumanCyc
These relations were computed from reaction records, so a cited paper may support only one of the underlying steps.

N-acetyl-alpha-neuraminyl-(2->8)-N-acetyl-alpha-neuraminyl-(2->3)-beta-D-galactosyl group is produced from CMP-N-acetyl-beta-neuraminate(2-); alpha-N-acetylneuraminyl-2,3-beta-D-galactosyl group.